Regulon: L10_leader regulon
Species: Chloroflexus sp. Y-400-fl
Database: RegPrecise 3
Biological process: Ribosome biogenesis
Regulator family: RF00557
Regulog: L10_leader - Chloroflexia
Regulator type: RNA regulatory element
Size: 2 genes in 1 operons
Method: comparative genomics reconstruction; positions are relative to the first gene's start codon

Regulated operons:
- rplJ-rplL. Element: ATTTGCATCGTTAGC... at -207 (score 34.7). Genes: rplJ (Chy400_2356): LSU ribosomal protein L10p (P0); rplL (Chy400_2357): LSU ribosomal protein L7/L12 (P1/P2).
